Network: THF conversion, THF to 5,10-MTHF
KEGG network element N01869, Homo sapiens
Type: Reference

Definition:
THF -- FTCD -> 5,10-MTHF

Steps:
1. THF (Tetrahydrofolate) is converted or moved to 5,10-MTHF (5, 10-Methenyltetrahydrofolate) by FTCD.

Metabolites:
- Tetrahydrofolate (C00101)
- 5,10-Methenyltetrahydrofolate (C00445)

Genes:
- FTCD; formimidoyltransferase cyclodeaminase (GeneID 10841)

Network maps:
- Folate metabolism (nt06038)

Pathways:
- One carbon pool by folate (hsa00670)

References:
- Mao Y et al. Structure of the bifunctional and Golgi-associated formiminotransferase cyclodeaminase octamer. EMBO J 23:2963-71 (2004) doi:10.1038/sj.emboj.7600327
